Reaction catalysed:
- an alkane-alpha,omega-diamine + 2-oxoglutarate = an omega-aminoaldehyde + L-glutamate
Rhea reactions: an alkane-alpha,omega-diamine + 2-oxoglutarate = an omega-aminoaldehyde + L-glutamate (RHEA:18217)
Cofactors recorded on its proteins: pyridoxal 5'-phosphate (47)
Pathways recorded on its proteins:
- Amine and polyamine degradation; putrescine degradation; 4-aminobutanal from putrescine (transaminase route) (47)
- Amino-acid degradation (1)

Swiss-Prot proteins (47 in 47 organisms):
- Citrobacter koseri (strain ATCC BAA-895 / CDC 4225-83 / SGSC4696): patA (A8APX8)
- Cronobacter sakazakii (strain ATCC BAA-894) (Enterobacter sakazakii): patA (A7MIU0)
- Enterobacter sp. (strain 638): patA (A4WEQ6)
- Escherichia coli (strain 55989 / EAEC): patA (B7LH08)
- Escherichia coli (strain ATCC 8739 / DSM 1576 / NBRC 3972 / NCIMB 8545 / WDCM 00012 / Crooks): patA (B1IRP4)
- Escherichia coli (strain K12 / DH10B): patA (B1XG77)
- Escherichia coli (strain K12 / MC4100 / BW2952): patA (C4ZQY9)
- Escherichia coli (strain K12): patA (P42588)
- Escherichia coli (strain SE11): patA (B6I445)
- Escherichia coli (strain SMS-3-5 / SECEC): patA (B1LF65)
- Escherichia coli (strain UTI89 / UPEC): patA (Q1R6Q7)
- Escherichia coli O127:H6 (strain E2348/69 / EPEC): patA (B7UIY0)
- Escherichia coli O139:H28 (strain E24377A / ETEC): patA (A7ZRV6)
- Escherichia coli O157:H7: patA (Q8XAN1)
- Escherichia coli O157:H7 (strain EC4115 / EHEC): patA (B5YRB3)
- Escherichia coli O17:K52:H18 (strain UMN026 / ExPEC): patA (B7ND61)
- Escherichia coli O1:K1 / APEC: patA (A1AFZ3)
- Escherichia coli O45:K1 (strain S88 / ExPEC): patA (B7MB08)
- Escherichia coli O6:H1 (strain CFT073 / ATCC 700928 / UPEC): patA (Q8FDF5)
- Escherichia coli O6:K15:H31 (strain 536 / UPEC): patA (Q0TD34)
- Escherichia coli O7:K1 (strain IAI39 / ExPEC): patA (B7NJT8)
- Escherichia coli O8 (strain IAI1): patA (B7LZM2)
- Escherichia coli O81 (strain ED1a): patA (B7N0M2)
- Escherichia coli O9:H4 (strain HS): patA (A8A4N0)
- Escherichia fergusonii (strain ATCC 35469 / DSM 13698 / CCUG 18766 / IAM 14443 / JCM 21226 / LMG 7866 / NBRC 102419 / NCTC 12128 / CDC 0568-73): patA (B7LQF8)
- Klebsiella pneumoniae subsp. pneumoniae (strain ATCC 700721 / MGH 78578): patA (A6TEB2)
- Klebsiella variicola (strain 342) (Klebsiella pneumoniae): patA (B5XTY7)
- Pectobacterium atrosepticum (strain SCRI 1043 / ATCC BAA-672) (Erwinia carotovora subsp. atroseptica): patA (Q6D6Y6)
- Salmonella agona (strain SL483): patA (B5F6B4)
- Salmonella arizonae (strain ATCC BAA-731 / CDC346-86 / RSK2980): patA (A9MPU4)
- Salmonella choleraesuis (strain SC-B67): patA (Q57JP1)
- Salmonella dublin (strain CT_02021853): patA (B5FHV3)
- Salmonella enteritidis PT4 (strain P125109): patA (B5QZ53)
- Salmonella gallinarum (strain 287/91 / NCTC 13346): patA (B5REH5)
- Salmonella heidelberg (strain SL476): patA (B4TIU6)
- Salmonella newport (strain SL254): patA (B4T688)
- Salmonella paratyphi A (strain AKU_12601): patA (B5BG29)
- Salmonella paratyphi A (strain ATCC 9150 / SARB42): patA (Q5PC95)
- Salmonella paratyphi B (strain ATCC BAA-1250 / SPB7): patA (A9N5Z8)
- Salmonella paratyphi C (strain RKS4594): patA (C0PYZ1)
- Salmonella schwarzengrund (strain CVM19633): patA (B4TVV2)
- Salmonella typhi: patA (Q8Z3L9)
- Salmonella typhimurium (strain LT2 / SGSC1412 / ATCC 700720): patA (Q8ZLX7)
- Shigella boydii serotype 4 (strain Sb227): patA (Q31WW1)
- Shigella flexneri: patA (Q83JJ8)
- Shigella flexneri serotype 5b (strain 8401): patA (Q0T0J2)
- Shigella sonnei (strain Ss046): patA (Q3YXH0)

This is EC 2.6.1.29, diamine transaminase.
Other names: diamine aminotransferase
Class: Transferases (EC 2.-.-.-) > Transferring nitrogenous groups (EC 2.6.-.-) > Transaminases (EC 2.6.1.-)
